Organism: Homo sapiens

Steps:

Step 1. Defective SLC36A2 does not cotransport Gly, L-Pro with H+ from extracellular region to cytosol
SLC36A2 encodes proton-coupled amino acid transporter 2 (PAT2), a high-affinity cotransporter of glycine and proline coupled with the uptake of a proton in kidney and muscles. A defect in SLC36A2 can cause iminoglycinuria (IG; MIM:242600), an autosomal recessive abnormality of renal transport of glycine and the imino acids proline and hydroxyproline. A mutation causing IG is G87V (Broer et al. 2008). Another defect (V56*) can cause hyperglycinuria (HG; MIM:138500), a related disorder to IG which is characterised by excess glycine in the urine (Broer et al. 2008). Polymorphisms in the modifiers SLC6A18, 19 and 20, contribute to these phenotypes.
Failed reaction: it does not take place, and no products form. Normal inputs: Gly, L-Pro + H+
Compartment: extracellular region
Defective catalyst: SLC36A2 mutants [plasma membrane], lacking its normal amino acid transmembrane transporter activity
Where:
  Gly, L-Pro = any of Gly, L-Pro
  Gly = glycine zwitterion
  L-Pro = L-proline zwitterion
  SLC36A2 mutants = any of SLC36A2 G87V, SLC36A2 V56*
References, PMID: 19033659

Members (1): SLC36A2

These steps make up the pathway: Defective SLC36A2 causes iminoglycinuria (IG) and hyperglycinuria (HG)
Reactome R-HSA-5619041

Part of: SLC transporter disorders

SLC36A2 encodes proton-coupled amino acid transporter 2 (PAT2), a high-affinity cotransporter of glycine and proline coupled with the uptake of a proton in kidney and muscles (Schweikhard & Ziegler 2012). Defects in SLC36A2 can cause iminoglycinuria (IG; MIM:242600), an autosomal recessive abnormality of renal transport of glycine and the imino acids proline and hydroxyproline. Defects can also cause hyperglycinuria (HG; MIM:138500), a related disorder to IG which is characterised by excess glycine in the urine (Broer et al. 2008). Polymorphisms in the modifiers SLC6A18, 19 and 20, contribute to these phenotypes.
References, PMID: 23177982, 19033659